Organism: Homo sapiens

Regulation collected from pathway and interaction resources:
- PTK2B (Protein-tyrosine kinase 2-beta) activates [this gene product] [Adhesome, HINT, HPRD, Kinexus, Lit-BM-17, MPPI, PhosphoNetworks, PhosphoPoint, PhosphoSite, REACH, RLIMS-P, SIGNOR, SPIKE, Sparser, Wang, dbPTM, iPTMnet, phosphoELM; PMID 11311131, 11856738, 11937718, 9422762, 9858471, 16330715, 32707033, 10838081, 16183059, 21533080, 16713569]
- PTK2 (Focal adhesion kinase 1) acts on [this gene product] [Adhesome, ELM, HINT, HPRD, IntAct, LMPID, Lit-BM-17, PhosphoPoint, SPIKE, Wang; PMID 11463817, 21900206, 9422762, 9756887, 9858471, 32707033, 16713569]
- FYN (Tyrosine-protein kinase Fyn) activates [this gene product] [Adhesome, Kinexus, PhosphoNetworks, PhosphoSite, SIGNOR, Wang, dbPTM, iPTMnet, phosphoELM; PMID 10838081, 11856738]
- HIPK3 (Homeodomain-interacting protein kinase 3) acts on [this gene product] [HPRD, PhosphoPoint, SPIKE; PMID 15231748, 16713569]
- TGFBR2 (TGF-beta receptor type-2) acts on [this gene product] [HPRD, PhosphoPoint, SPIKE; PMID 12421567, 16713569]
- MAPK15 (Mitogen-activated protein kinase 15) acts on [this gene product] [HPRD, PhosphoPoint; PMID 16624805]
- Signalling regulators without a cited paper, each activates [this gene product]: BTK [Wang]; DMPK, PRKCA [PhosphoNetworks, Wang]
- Signalling regulators without a cited paper, each acts on [this gene product]: MAPK1 [iPTMnet]
- Phosphorylation at Tyr43 by FYN [KEA, PhosphoNetworks; PMID 11856738]; PTK2B [KEA, PhosphoNetworks; PMID 11856738]
- Phosphorylation at Tyr60 by PTK2B [KEA, PhosphoSite, REACH, RLIMS-P, SIGNOR, Sparser, dbPTM, phosphoELM; PMID 11856738, 10838081, 16183059, 21533080]; FYN [KEA, PhosphoSite, SIGNOR, dbPTM, phosphoELM; PMID 10838081, 11856738]
- Binding partners, no direction known: CRKL [Adhesome, HPRD, SPIKE; PMID 11463817, 9858471, 16713569]; CSK [Adhesome, Wang; PMID 9858471]; FKBP1A [HPRD, SPIKE; PMID 12417722, 16713569]; GIT1 [Adhesome, HPRD, SPIKE, Wang; PMID 12153727, 16713569]; GIT2 [Adhesome, HPRD, Wang; PMID 10330411]; HSPB1 [Adhesome, BioGRID, HPRD, Lit-BM-17, SPIKE, Wang; PMID 11546764, 25814672, 24831009, 16713569]; ITGA4 [Adhesome, HPRD; PMID 10604475]; NR3C1 [HPRD, SPIKE; PMID 10848625, 16713569]; NUDT16L1 [Adhesome, Wang; PMID 11805099]; PTPN12 [Adhesome, HPRD, Lit-BM-17, SPIKE, Wang; PMID 10092676, 16713569]; PXN [Adhesome, SPIKE; PMID 11463817, 16713569]; SDC4 [Adhesome, HPRD, SPIKE; PMID 11805099, 16713569]; SLC6A3 [HPRD, Lit-BM-17, SPIKE; PMID 12177201, 16713569]; SVIL [Adhesome, HPRD, SPIKE; PMID 11792840, 16713569]; TRAF4 [HPRD, IntAct, SPIKE; PMID 12023963, 16330715, 16713569]; UBQLN4 [HPRD, SPIKE; PMID 16713569]; VCL [Adhesome, Wang; PMID 9858471]

Intercellular roles and location: intracellular, intracellular intercellular related
NetPath pathways: Androgen receptor (AR)
SignaLink pathways: TGF

Target: TGFB1I1
Identifier: O43294
Protein name: Transforming growth factor beta-1-induced transcript 1 protein